Causal activity model. Organism: Drosophila melanogaster.

1. activity of Tom5 (part of TOM complex) [no data found: GO_REF:0000015]
   occurs in: mitochondrial outer membrane [PMID 36517509]
   part of: TOM-TIM22-mediated mitochondrial inner membrane protein insertion [PMID 36517509]
   is constitutively upstream of step 8 (Tom40 transmembrane protein transporter activity) [no data found: GO_REF:0000015]; step 5 (mge mitochondrial signal sequence receptor activity) [no data found: GO_REF:0000015]

2. protein-macromolecule adaptor activity, enabled by Timm29 (part of TIM22 mitochondrial import inner membrane insertion complex) [sequence similarity: GO_REF:0000024]
   occurs in: mitochondrial inner membrane [GO_REF:0000111]
   part of: TOM-TIM22-mediated mitochondrial inner membrane protein insertion [GO_REF:0000111]
   is constitutively upstream of step 8 (Tom40 transmembrane protein transporter activity); step 3 (Tim9b unfolded protein holdase activity)

3. unfolded protein holdase activity, enabled by Tim9b (part of TIM22 mitochondrial import inner membrane insertion complex) [sequence similarity: GO_REF:0000024]
   occurs in: mitochondrial intermembrane space [GO_REF:0000024]
   part of: TOM-TIM22-mediated mitochondrial inner membrane protein insertion [GO_REF:0000111]
   is constitutively upstream of step 13 (CG31229 membrane insertase activity) [sequence similarity: GO_REF:0000024]

4. mitochondrial signal sequence receptor activity, enabled by Tom70 (part of TOM complex) [biological aspect of ancestor: GO_REF:0000033]
   occurs in: mitochondrial outer membrane [GO_REF:0000033]
   part of: TOM-TIM22-mediated mitochondrial inner membrane protein insertion [PMID 36517509]
   provides input for step 5 (mge mitochondrial signal sequence receptor activity) [biological aspect of ancestor: GO_REF:0000033]

5. mitochondrial signal sequence receptor activity, enabled by mge (part of TOM complex) [author statement supported by traceable reference: PMID 39575538]
   occurs in: mitochondrial outer membrane [PMID 36517509]
   part of: TOM-TIM22-mediated mitochondrial inner membrane protein insertion [PMID 36517509]
   provides input for step 8 (Tom40 transmembrane protein transporter activity) [sequence similarity: GO_REF:0000024]

6. activity of Tom6 (part of TOM complex) [no data found: GO_REF:0000015]
   occurs in: mitochondrial outer membrane [PMID 36517509]
   part of: TOM-TIM22-mediated mitochondrial inner membrane protein insertion [PMID 36517509]
   is constitutively upstream of step 8 (Tom40 transmembrane protein transporter activity) [no data found: GO_REF:0000015]

7. activity of Tom7 (part of TOM complex) [no data found: GO_REF:0000015]
   occurs in: mitochondrial outer membrane [PMID 36517509]
   part of: TOM-TIM22-mediated mitochondrial inner membrane protein insertion [PMID 36517509]
   is constitutively upstream of step 8 (Tom40 transmembrane protein transporter activity) [no data found: GO_REF:0000015]

8. transmembrane protein transporter activity, enabled by Tom40 (part of TOM complex) [author statement supported by traceable reference: PMID 36517509]
   occurs in: mitochondrial outer membrane [PMID 36517509]
   part of: TOM-TIM22-mediated mitochondrial inner membrane protein insertion [PMID 36517509]
   provides input for step 11 (Tim9a unfolded protein holdase activity) [author statement supported by traceable reference: PMID 36517509]; step 10 (Tim10 unfolded protein holdase activity) [author statement supported by traceable reference: PMID 36517509]; step 9 (mitochondrial intermembrane space chaperone complex unfolded protein holdase activity) [sequence similarity: GO_REF:0000024]

9. unfolded protein holdase activity, enabled by mitochondrial intermembrane space chaperone complex (made of CG34132, Tim8) [sequence similarity: GO_REF:0000024]
   input: Tim23 [GO_REF:0000024]; Aralar [GO_REF:0000024]
   occurs in: mitochondrial intermembrane space [GO_REF:0000024]
   part of: TOM-TIM22-mediated mitochondrial inner membrane protein insertion [GO_REF:0000024]
   provides input for step 13 (CG31229 membrane insertase activity) [sequence similarity: GO_REF:0000024]

10. unfolded protein holdase activity, enabled by Tim10 (part of TIM22 mitochondrial import inner membrane insertion complex) [sequence similarity: GO_REF:0000024]
   occurs in: mitochondrial intermembrane space [GO_REF:0000111]
   part of: TOM-TIM22-mediated mitochondrial inner membrane protein insertion [GO_REF:0000024]
   is constitutively upstream of step 13 (CG31229 membrane insertase activity)

11. unfolded protein holdase activity, enabled by Tim9a (part of TIM22 mitochondrial import inner membrane insertion complex) [sequence similarity: GO_REF:0000024]
   occurs in: mitochondrial intermembrane space [GO_REF:0000111]
   part of: TOM-TIM22-mediated mitochondrial inner membrane protein insertion [GO_REF:0000024]
   is constitutively upstream of step 13 (CG31229 membrane insertase activity) [sequence similarity: GO_REF:0000024]

12. activity of Mulk (part of TIM22 mitochondrial import inner membrane insertion complex) [sequence similarity: GO_REF:0000024]
   occurs in: mitochondrial inner membrane [GO_REF:0000024]
   part of: TOM-TIM22-mediated mitochondrial inner membrane protein insertion [GO_REF:0000111]
   is causally upstream of, positive effect (+) step 13 (CG31229 membrane insertase activity)

13. membrane insertase activity, enabled by CG31229 (part of TIM22 mitochondrial import inner membrane insertion complex) [sequence similarity: GO_REF:0000024]
   input: sesB; colt; Ant2; Mpcp2; Dic1; Aralar; CG1628; Slc25A46a; Ucp4A; Tyler; Shawn; Rim2; Ucp4C; Ucp4B; MME1; CG9582; CG4995; Slc25A46b; Dic3; CG8026; CG8323; CG18327; CG18324; Mpcp1; Tpc2; CG7514; CG18418; CG6893; Dic4; CG2616; CG16736; Tpc1; sea; GC2; CG5805; CG4743; CG5646; mfrn; CG1907; CG7943; CG5254; SCaMC; DPCoAC; GC1; Tim17b; Tim23; CG31229
   occurs in: mitochondrial inner membrane [GO_REF:0000111]
   part of: TOM-TIM22-mediated mitochondrial inner membrane protein insertion [GO_REF:0000111]

Gene products: Ant2, Aralar, CG1628, CG16736, CG18324, CG18327, CG18418, CG1907, CG2616, CG31229, CG34132, CG4743, CG4995, CG5254, CG5646, CG5805, CG6893, CG7514, CG7943, CG8026, CG8323, CG9582, DPCoAC, Dic1, Dic3, Dic4, GC1, GC2, MME1, Mpcp1, Mpcp2, Mulk, Rim2, SCaMC, Shawn, Slc25A46a, Slc25A46b, Tim10, Tim17b, Tim23, Tim8, Tim9a, Tim9b, Timm29, Tom40, Tom5, Tom6, Tom7, Tom70, Tpc1, Tpc2, Tyler, Ucp4A, Ucp4B, Ucp4C, colt, mfrn, mge, sea, sesB

Model: Mitochondrial TOM-TIM22 inner membrane carrier pathway (D.mel)
cytosol to inner membrane for proteins with internal targeting signals (on carrier proteins)